Dynein-1 complex, variant 2
Organism: Homo sapiens
Complex Portal accession: CPX-26367
Assembly: Heterododecamer

Multi-protein molecular motor. Dynein-1 is one of three major classes of dynein, which share a conserved motor domain that couples ATP hydrolysis with conformational changes to power intracellular retrograde movement of cargoes including vesicles and organelles along microtubules within the cytoplasm. Depletion of DYNC1LI1 present in this complex is thought to reduce dynein-1 binding to spindle assembly checkpoint proteins which ensure correct orientation of sister chromatids needed for the proper segregation during anaphase. Mutations in DYNC1H1 have been implicated in neurological disorders including an axonal form of Charcot-Marie-Tooth disease.

Properties: Roughly around 1.4MDa, Dynein-1 is composed of 12 copies of six different proteins in humans. Dynein-1 is typically composed of three types of light chains (LC) commonly shared between dyneins, and three chains specific to dynein-1. The dynein-1 heavy chain (DYNC1H1) is the largest subunit and contains a C-terminal motor domain consisting of six AAA non-identical modules self assembled into a ring. The other components arise from a pool of two LC-intermediates, DYNC1LI1/2, four LCs DYNLRB1/2, DYNLL1/2, DYNLT1/3, and two different intermediate chains (ICs), DYNC1I1 and DYNC1I2. The Light ICs serve as a major binding interface for cargo-adaptor proteins, the ICs interact with dynactin (CPX-26352) while the LCs are reported to bind to distinct cargo protein subsets to create diversity in cargo-dynein interactions.

Gene Ontology: positive regulation of mitotic cell cycle spindle assembly checkpoint (GO:0090267); positive regulation of intracellular transport (GO:0032388); cytoskeletal motor activity (GO:0003774); microtubule binding (GO:0008017); cytoplasmic dynein complex (GO:0005868)

Components:
- DYNLL1 (Dynein light chain 1, cytoplasmic, UniProt P63167), 2 copies
- DYNLT1 (Dynein light chain Tctex-type 1, UniProt P63172), 2 copies
- DYNC1I2 (Cytoplasmic dynein 1 intermediate chain 2, UniProt Q13409), 2 copies
- DYNC1H1 (Cytoplasmic dynein 1 heavy chain 1, UniProt Q14204), 2 copies
- DYNLRB1 (Dynein light chain roadblock-type 1, UniProt Q9NP97), 2 copies
- DYNC1LI1 (Cytoplasmic dynein 1 light intermediate chain 1, UniProt Q9Y6G9), 2 copies

Disease: CHARCOT-MARIE-TOOTH DISEASE, AXONAL, TYPE 2O [MIM:614228; MONDO:0018993]: An axonal form of Charcot-Marie-Tooth disease, a disorder of the peripheral nervous system, characterized by progressive weakness and atrophy, initially of the peroneal muscles and later of the distal muscles of the arms. Charcot-Marie-Tooth disease is classified in two main groups on the basis of electrophysiologic properties and histopathology: primary peripheral demyelinating neuropathies (designated CMT1 when they are dominantly inherited) and primary peripheral axonal neuropathies (CMT2). Neuropathies of the CMT2 group are characterized by signs of axonal degeneration in the absence of obvious myelin alterations, normal or slightly reduced nerve conduction velocities, and progressive distal muscle weakness and atrophy.
PDB structures: 5OWO, 6F1V
Evidence: biological system reconstruction evidence based on paralogy evidence used in manual assertion (ECO:0005546)
References: PMID 19229290, PMID 36973253, PMID 24986880, PMID 33957056, PMID 30016153, PMID 35006274